Fatty acid metabolic pathways in macrophages infected with Nc-Spain1H versus non-infected cells
Neospora caninum infection induces an isolate virulence-dependent pro-inflammatory gene expression profile in bovine monocyte-derived macrophages. Marta García-Sánchez, et al. Parasit Vectors. 2020;13:374. PMC7382829, F8

Fatty acid metabolic pathways in macrophages infected with Nc-Spain1H versus non-infected cells. The KEGG pathway maps [] represent the molecular networks Fatty acid biosynthesis (a) and Fatty acid degradation (b) in which DEG in bovine macrophages infected with Nc-Spain1H versus non-infected macrophages are highlighted. Upregulated genes are represented in red and downregulated genes are represented in green. The color intensity corresponds to the level of up- or downregulation. Results were obtained from three biological replicates for each condition. Similar regulation was observed for Nc-Spain7 infection

Text mining of the figure suggests these Homo sapiens genes: FASN, FAS, FER, FBL, FEB1, FES, PPAT
